One subsystem of Dikicioglu2018 - Genome-scale metabolic model of Saccharomyces cerevisiae including comprehensive iron metabolism network (BioModels MODEL1709260000), a genome-scale metabolic model of Saccharomyces cerevisiae S288C: 6 reactions and 5 genes.
The model assigns no subsystems; reactions are grouped by the KEGG pathway of their KEGG reaction, so a group may be only a fragment of its pathway.

- H+ + L-arabinose + NADPH => L-arabinitol + NADP(+) in the cytoplasm. arabinose reductase, encoded by GRE3 [YHR104W].
- D-ribulose 5-phosphate <=> D-xylulose 5-phosphate in the cytoplasm. ribulose 5-phosphate 3-epimerase, encoded by RPE1 [YJL121C]. PMID 9032985.
- D-glucose 1-phosphate + H+ + UTP <=> diphosphate + UDP-D-glucose in the cytoplasm. UTP-glucose-1-phosphate uridylyltransferase, encoded by UGP1 [YKL035W]. PMID 7588797.
- D-xylose + H+ + NADPH => NADP(+) + xylitol in the cytoplasm. xylose reductase, encoded by GRE3 [YHR104W].
- NAD + xylitol => D-xylulose + H+ + NADH in the cytoplasm. xylitol dehydrogenase (D-xyulose-forming), encoded by XYL2 [YLR070C].
- ATP + D-xylulose => ADP + D-xylulose 5-phosphate + H+ in the cytoplasm. xylulokinase, encoded by XKS1 [YGR194C].

Subsystem: Pentose and glucuronate interconversions